Organism: Homo sapiens
Source: DisGeNet, disease

Members (5):
- ANK3, LMNA, PYCR1, SPRTN, ZMPSTE24

Category: Progeria